LRRC8A: pathway-derived functional interactions
Reactome functional interaction network. Organism: Homo sapiens.

LRRC8A is acted on by [expression control] E2F1, ELF1, GATA2, YY1.
LRRC8A is functionally linked, without direction, to [same complex] LRRC8B, LRRC8C, LRRC8D, LRRC8E.